Organism: Homo sapiens

Complexes listed under this subunit:
1. [this subunit] x4 [PDB; PDB:1o7y, PDB:1o80, PDB:1o7z]

Subunit: CXCL10